Organism: Mus musculus
Source: miRTarBase
Content: experimentally tested microRNA to target interactions; genes are those of the organism named

Weak evidence from HITS-CLIP聽, PMID 24038734 (4):
Acbd7 Mill2 Socs6 Vsig2

microRNA: hsa-miR-3622a-3p
